Pathway: glycerol degradation via glycerol kinase pathway
Organism: Roseobacter denitrificans (strain ATCC 33942 / OCh 114) (Erythrobacter sp. (strain OCh 114)) (Roseobacter denitrificans)

Class: Polyol metabolism

Sub-pathway: sn-glycerol 3-phosphate from glycerol
Step 1 of 1: Glycerol kinase, gene glpK (RD1_2883), UniProt Q165D5, EC 2.7.1.30
  glycerol + ATP = sn-glycerol 3-phosphate + ADP + H(+) [RHEA:21644]
  Regulation: Inhibited by fructose 1,6-bisphosphate (FBP).
  Evidence for the pathway: by sequence model
